pyruvate fermentation to (S)-lactate

Organisms with evidence: Lacticaseibacillus casei, Rattus norvegicus, Solanum tuberosum, Thermotoga maritima, Bifidobacterium longum, Mycoplasmoides pneumoniae, Arabidopsis thaliana, Chlamydomonas reinhardtii, Glycine max, Zea mays
Source: PlantCyc 17.0

Identifier: PWY-5481
Pathway class: Pyruvate Fermentation to Lactate
Part of: superpathway of anaerobic sucrose degradation
References: PMID 22353371, 2802633, 12226430, 21205184, 9426593

Summary:
Pyruvate, the final product of glycolysis, is often converted to lactate in the absence of oxygen. The reaction helps the organism alleviate excess of reducing power in the form of NADH. The enzyme catalyzing this reaction, lactate dehydrogenase, is found in most organisms, including both prokaryotes and eukaryotes. Although there is evidence for protein with similarity to lactate dehydrogenase in Arabidopsis, the biochemical activity and biological importance of this enzyme has not been characterized in this species. But, there is evidence that lactose dehydrogenase transcripts are up-regulated in other plant species, such as tomato, under anoxic conditions. An accompanying rise in lactate dehydrogenase activity occurs under these conditions [PMID 9426593]. pyruvate, the final product of glycolysis, is often converted to lactate in the absence of oxygen. The reaction helps the organism alleviate excess of reducing power in the form of NADH. The enzyme catalyzing this reaction, lactate dehydrogenase, is found in most organisms, including both prokaryotes and eukaryotes.

Steps:
1. pyruvate + NADH + H+ <=> (S)-lactate + NAD+ (EC 1.1.1.27; L-LACTATE-DEHYDROGENASE-RXN)
   enzyme: L-lactate dehydrogenase [Solanum tuberosum], gene not recorded; activated by glycerol 2-phosphate, 3-phospho-D-glycerate; inhibited by NAD+, oxalate, GTP, ATP, ADP, phosphoenolpyruvate, UTP; evidence: PMID 4144124. Note: Under anaerobic conditions, most plants produce ethanol. Many also produce lactate. The production of lactate from pyruvate is catalyzed by L-lactate dehydrogenase. The L-lactate dehydrogenase purified from tubers of Solanum tuberosum is inhibited by ATP. This inhibition is most pronounced at low pH values and is non-competitive with respect to pyruvate and competitive with respect to NADH. The enzyme is active with L-lactate but not D-lactate, and at pH 7.8, the ratio Vmax (lactate oxidation)/Vmax (pyruvate reduction) is 0.18. It has been proposed that lactate dehydrogenase functions as a control enzyme for alcohol production: alcohol production requires the decarboxylation of pyruvate; pyruvate decarboxylase has extremely low activity at neutral to alkaline pH values. Thus pyruvate decarboxylation and alcohol production benefit from the acidification resulting from lactate production by L-lactate dehydrogenase.
